MDL 72567
Canis lupus familiaris, Comparative Toxicogenomics Database, MeSH C048349

Effects on cell and tissue processes:
- MDL 72567 affects cardiac muscle contraction, in Heart (PMID 2441155)
- MDL 72567 results in decreased regulation of blood pressure, in Blood Vessels (PMID 2441155)
- MDL 72567 results in increased vasodilation, in Blood Vessels (PMID 2441155)
